cep290 (ZFIN:ZDB-GENE-041111-243)
Organism: Danio rerio
Type: Gene Ontology causal activity model

Annotated activities:
- cep290 acts causally upstream of or within eye development [mutant phenotype: PMID 16682973]
- cep290 acts causally upstream of or within camera-type eye development [genetic interaction: PMID 22446187]
- cep290 acts causally upstream of or within inner ear development [genetic interaction: PMID 22446187]
- cep290 acts causally upstream of or within eye photoreceptor cell development [mutant phenotype: PMID 21685394]
- cep290 acts causally upstream of or within cerebellum development [mutant phenotype: PMID 16682973]
- cep290 acts causally upstream of or within otic vesicle formation [mutant phenotype: PMID 16682973]
- cep290 acts causally upstream of or within DNA damage response [mutant phenotype: PMID 26301811]
- cep290 acts causally upstream of or within pronephros development [genetic interaction: PMID 18723859]
- cep290 acts causally upstream of or within gastrulation [genetic interaction: PMID 18327255]
- cep290 acts causally upstream of or within head development [genetic interaction: PMID 25937446]
- cep290 acts causally upstream of or within photoreceptor cell maintenance [mutant phenotype: PMID 30970040]